Organism: Chlorobium chlorochromatii (strain CaD3)

Sub-pathway: D-glycero-alpha-D-manno-heptose 7-phosphate and D-glycero-beta-D-manno-heptose 7-phosphate from sedoheptulose 7-phosphate
Step 1 of 1: Phosphoheptose isomerase, gene gmhA (Cag_0131), UniProt Q3AUB6, EC 5.3.1.28
  2 D-sedoheptulose 7-phosphate = D-glycero-alpha-D-manno-heptose 7-phosphate + D-glycero-beta-D-manno-heptose 7-phosphate [RHEA:27489]
  Cofactors: Zn(2+)
  Location: Cytoplasm
  Function: Catalyzes the isomerization of sedoheptulose 7-phosphate in D-glycero-D-manno-heptose 7-phosphate.
  Evidence for the pathway: by sequence model

Pathway: D-glycero-D-manno-heptose 7-phosphate biosynthesis (carbohydrate biosynthesis) in Chlorobium chlorochromatii (strain CaD3).
